celsr3 (ZFIN:ZDB-GENE-070122-3)
GO-CAM causal activity model. Organism: Danio rerio.

Annotated activities:
- celsr3 acts causally upstream of or within gamma-aminobutyric acid signaling pathway [mutant phenotype: PMID 21852962]